Organism: Homo sapiens

Steps (the source gives no order; links and order are inferred where one step's product is used by another):

Step 1.
Inputs: Ca2+ [extracellular region] + E-cadherin/beta catenin/alpha catenin {form 1} [cell-cell junction]
Outputs: E-cadherin/Ca2+/beta catenin/alpha catenin [cell-cell junction]
Activated by: the process homophilic cell adhesion
Where:
  E-cadherin/beta catenin/alpha catenin {form 1} = complex of E-cadherin (CDH1), alpha catenin (CTNNA1), beta catenin (CTNNB1)
  E-cadherin/Ca2+/beta catenin/alpha catenin = complex of Ca2+, beta catenin (CTNNB1), E-cadherin (CDH1), alpha catenin (CTNNA1)
Followed by: step 6

Step 2. Complex assembly
Inputs: AP1M1 + PIP5K1C {active}
Outputs: PIP5K1C/AP1M1
Where:
  PIP5K1C/AP1M1 = complex of PIP5K1C, AP1M1
PMID: 17261850, 17620337
Followed by: step 3

Step 3. Transport
Inputs: E-cadherin/beta catenin {form 1}
Outputs: E-cadherin/beta catenin {form 1} [basolateral plasma membrane]
Catalyst: PIP5K1C/AP1M1
Where:
  E-cadherin/beta catenin {form 1} = complex of beta catenin (CTNNB1), E-cadherin (CDH1)
PMID: 17261850, 10402472
Followed by: step 36, step 20, step 4

Step 4. Complex assembly
Inputs: E-cadherin/beta catenin {form 1} [basolateral plasma membrane] + alpha catenin (CTNNA1) [cytoplasm]
Outputs: E-cadherin/beta catenin/alpha catenin {form 1} [basolateral plasma membrane]
PMID: 8207061, 10037790, 7954478, 2788574, 2349235
Followed by: step 5, step 34

Step 5.
Inputs: Ca2+ [extracellular region] + E-cadherin/beta catenin/alpha catenin {form 1} [basolateral plasma membrane]
Outputs: E-cadherin/Ca2+/beta catenin/alpha catenin [cell-cell junction]
Activated by: the process homophilic cell adhesion
PMID: 12770907, 10202138, 6976838, 19114658, 14585958
Followed by: step 6

Step 6. Complex assembly
Inputs: E-cadherin/Ca2+/beta catenin/alpha catenin [cell-cell junction] + p120 catenin (CTNND1) [cytoplasm]
Outputs: E-cadherin/Ca2+/beta catenin/alpha catenin/p120 catenin {form 1} [cell-cell junction]
Catalyst: Rap1/GTP/I-afadin [cell-cell junction]
Where:
  E-cadherin/Ca2+/beta catenin/alpha catenin/p120 catenin {form 1} = complex of p120 catenin (CTNND1), E-cadherin (CDH1), Ca2+, alpha catenin (CTNNA1), beta catenin (CTNNB1)
  Rap1/GTP/I-afadin = complex of I-afadin (AFDN), RAP1, GTP
  RAP1 = any of RAP1B, RAP1A
PMID: 15857834, 10629228, 12427869
Followed by: step 7, step 25, step 37, step 27, step 14, step 35, regulation of calcium-dependent cell-cell adhesion

Step 7.
Inputs: Src {inactive}
Outputs: Src {active, O4'-phospho-L-tyrosine at 419} [cell-cell junction]
Catalyst: E-cadherin/Ca2+/beta catenin/alpha catenin/p120 catenin {form 1} [cell-cell junction]
PMID: 17553930, 16170364, 15556934
Followed by: step 8, step 17, step 9

Step 8. Transport
Inputs: PI3K {form 2}
Outputs: PI3K {form 2} [cell-cell junction]
Catalyst: Src {active, O4'-phospho-L-tyrosine at 419} [cell-cell junction]
Where:
  PI3K {form 2} = complex of P110-alpha (PIK3CA), PIK3R1
PMID: 16170364, 15556934
Followed by: step 16

Step 9.
Inputs: Crk {inactive}
Outputs: Crk {active} [cell-cell junction]
Catalyst: Src {active, O4'-phospho-L-tyrosine at 419} [cell-cell junction]
PMID: 16170364
Followed by: step 10

Step 10.
Inputs: C3G (RAPGEF1) {inactive}
Outputs: C3G (RAPGEF1) {active} [cell-cell junction]
Catalyst: Crk {active} [cell-cell junction]
PMID: 16170364, 15254236
Followed by: step 11

Step 11.
Inputs: RAP1/GDP {inactive} + GTP
Outputs: Rap1/GTP {active} [cell-cell junction] + GDP
Catalyst: C3G (RAPGEF1) {active} [cell-cell junction]
Where:
  RAP1/GDP {inactive} = complex of GDP, RAP1
  Rap1/GTP {active} = complex of RAP1, GTP
PMID: 16170364, 15254236
Followed by: step 12, step 16

Step 12.
Inputs: CDC42/GDP {inactive} [cell-cell junction] + GTP
Outputs: CDC42/GTP {active} [cell-cell junction] + GDP
Catalyst: Rap1/GTP {active} [cell-cell junction]
Where:
  CDC42/GDP {inactive} = complex of CDC42, GDP
  CDC42/GTP {active} = complex of CDC42, GTP
PMID: 15254236
Followed by: step 13, regulation of cell-cell adhesion

Step 13. Complex assembly
Inputs: CDC42/GTP {active} [cell-cell junction] + IQGAP1
Outputs: CDC42/GTP/IQGAP1 [cell-cell junction]
Where:
  CDC42/GTP/IQGAP1 = complex of GTP, CDC42, IQGAP1
PMID: 10473551, 9694656
Followed by: step 38, step 20

Step 14.
Inputs: DLG1 {O-phospho-L-threonine, O4'-phospho-L-tyrosine, O-phospho-L-serine}
Outputs: DLG1 {O4'-phospho-L-tyrosine}
Compartment: cell-cell junction
Catalyst: E-cadherin/Ca2+/beta catenin/alpha catenin/p120 catenin {form 1}
PMID: 9512503, 14699157
Followed by: step 15

Step 15. Transport
Inputs: PI3K {form 2}
Outputs: PI3K {form 2} [cell-cell junction]
Catalyst: DLG1 {O4'-phospho-L-tyrosine} [cell-cell junction]
PMID: 14699157
Followed by: step 16

Step 16.
Inputs: PI3K {form 2}
Outputs: PI3K {active, form 1}
Compartment: cell-cell junction
Catalyst: Rap1/GTP {active}
Where:
  PI3K {active, form 1} = complex of P110-alpha (PIK3CA), PIK3R1
PMID: 17553930, 16170364, 11744701, 11716761, 15254236, 10383446
Followed by: step 17, step 29

Step 17.
Inputs: VAV2 {inactive}
Outputs: VAV2 {active} [cell-cell junction]
Catalyst: PI3K {active, form 1} [cell-cell junction] | Src {active, O4'-phospho-L-tyrosine at 419} [cell-cell junction]
PMID: 16170364
Followed by: step 18

Step 18.
Inputs: RAC1/GDP {inactive, form 1} + GTP
Outputs: RAC1/GTP {active, form 1} [cell-cell junction] + GDP
Catalyst: VAV2 {active} [cell-cell junction]
Negative regulators: ARF6/GTP/NME1/Tiam1 {form 2} [cell-cell junction]
Where:
  RAC1/GDP {inactive, form 1} = complex of Rac1, GDP
  RAC1/GTP {active, form 1} = complex of Rac1, GTP
  ARF6/GTP/NME1/Tiam1 {form 2} = complex of Arf6, GTP, Tiam1 {inactive}, NME1 {active}
PMID: 16170364, 11744701, 11329369, 12447393, 11457821
Followed by: step 32, step 33, step 21, step 19

Step 19. Complex assembly
Inputs: RAC1/GTP {active, form 1} [cell-cell junction] + IQGAP1
Outputs: RAC1/GTP/IQGAP1 [cell-cell junction]
Where:
  RAC1/GTP/IQGAP1 = complex of Rac1, GTP, IQGAP1
PMID: 11329369, 10473551, 9694656
Followed by: step 39, step 20

Step 20. Transport
Inputs: E-cadherin/beta catenin {form 1} [basolateral plasma membrane]
Outputs: E-cadherin/beta catenin {form 1}
Activated by: the process clathrin coat assembly
Negative regulators: CDC42/GTP/IQGAP1 [cell-cell junction] | RAC1/GTP/IQGAP1 [cell-cell junction]
PMID: 10402472, 15263019
Followed by: step 3

Step 21. Complex assembly
Inputs: Nap1 (NCKAP1) + ABI1 + Sra1 (CYFIP2)
Outputs: ABI1/Sra1/Nap1 [cell-cell junction]
Catalyst: RAC1/GTP {active, form 1} [cell-cell junction]
Where:
  ABI1/Sra1/Nap1 = complex of Nap1 (NCKAP1), Sra1 (CYFIP2), ABI1
PMID: 19158278, 17164293
Followed by: step 22, step 24

Step 22. Transport with reaction
Inputs: WAVE2 (WASF2) [cytoplasm]
Outputs: WAVE2 (WASF2) {active} [cell-cell junction]
Catalyst: ABI1/Sra1/Nap1 [cell-cell junction]
PMID: 19158278, 17164293
Followed by: step 23

Step 23.
Inputs: Arp2/3 complex {inactive}
Outputs: Arp2/3 complex {active}
Compartment: cell-cell junction
Catalyst: WAVE2 (WASF2) {active}
PMID: 16371509, 10660044
Followed by: regulation of actin nucleation

Step 24. Complex assembly
Inputs: ABI1/Sra1/Nap1
Compartment: cell-cell junction

Step 25. Transport
Inputs: Cortactin (CTTN) [cytoplasm]
Outputs: Cortactin (CTTN) [cell-cell junction]
Catalyst: E-cadherin/Ca2+/beta catenin/alpha catenin/p120 catenin {form 1} [cell-cell junction]
PMID: 15024035
Followed by: step 26

Step 26.
Inputs: Arp2/3 complex {inactive}
Outputs: Arp2/3 complex {active}
Compartment: cell-cell junction
Catalyst: Cortactin (CTTN)
PMID: 15159390, 15024035
Followed by: regulation of actin nucleation

Step 27. Transport with reaction
Inputs: Mena (ENAH)
Outputs: Mena (ENAH) {active} [cell-cell junction]
Catalyst: E-cadherin/Ca2+/beta catenin/alpha catenin/p120 catenin {form 1} [cell-cell junction]
PMID: 16371509
Followed by: step 28

Step 28.
Inputs: Arp2/3 complex {inactive}
Outputs: Arp2/3 complex {active}
Compartment: cell-cell junction
Catalyst: Mena (ENAH) {active}
PMID: 15024035
Followed by: regulation of actin nucleation

Step 29.
Inputs: PI-4-5-P2
Outputs: PI-3-4-5-P3
Compartment: plasma membrane
Catalyst: PI3K {active, form 1} [cell-cell junction]
PMID: 10383446
Followed by: step 30

Step 30.
Inputs: Akt1
Outputs: Akt1 {active, O-phospho-L-threonine at 308, O-phospho-L-serine at 473, O4'-phospho-L-tyrosine at 474} [plasma membrane]
Catalyst: PI-3-4-5-P3 [plasma membrane]
PMID: 10383446
Followed by: step 31

Step 31. Transport
Inputs: Akt1 {active, O-phospho-L-threonine at 308, O-phospho-L-serine at 473, O4'-phospho-L-tyrosine at 474} [plasma membrane]
Outputs: Akt1 {active, O-phospho-L-threonine at 308, O-phospho-L-serine at 473, O4'-phospho-L-tyrosine at 474} [nucleus]
PMID: 10383446

Step 32. Transport
Inputs: KLEIP (KLHL20) [cytoplasm]
Outputs: KLEIP (KLHL20) [cell-cell junction]
Catalyst: RAC1/GTP {active, form 1} [cell-cell junction]
PMID: 14668487
Followed by: actin cytoskeleton organization

Step 33. Gene expression
Product: Cyclin D1 (CCND1)
Compartment: nucleus
Activated by: RAC1/GTP {active, form 1} [cell-cell junction]
PMID: 18187454
Followed by: positive regulation of S phase of mitotic cell cycle

Step 34. Complex assembly
Inputs: E-cadherin/beta catenin/alpha catenin {form 1} [basolateral plasma membrane] + alphaE/beta7 Integrin
Outputs: E-cadherin/beta catenin/alpha catenin/alphaE/beta7 Integrin [basolateral plasma membrane]
Where:
  alphaE/beta7 Integrin = complex of alphaE Integrin (ITGAE), beta7 Integrin (ITGB7)
  E-cadherin/beta catenin/alpha catenin/alphaE/beta7 Integrin = complex of beta catenin (CTNNB1), alpha catenin (CTNNA1), alphaE Integrin (ITGAE), beta7 Integrin (ITGB7), E-cadherin (CDH1)
PMID: 7969453
Followed by: regulation of heterotypic cell-cell adhesion

Step 35. Transport
Inputs: ZO-1 (TJP1)
Outputs: ZO-1 (TJP1) [cell-cell junction]
Catalyst: E-cadherin/Ca2+/beta catenin/alpha catenin/p120 catenin {form 1} [cell-cell junction]
PMID: 9214391
Followed by: adherens junction assembly

Step 36. Complex assembly
Inputs: E-cadherin/beta catenin {form 1} [basolateral plasma membrane] + alpha catenin (CTNNA1) [cytoplasm]
Outputs: E-cadherin/beta catenin/alpha catenin {form 2} [basolateral plasma membrane]
Catalyst: CK2 {active}
Where:
  E-cadherin/beta catenin/alpha catenin {form 2} = complex of alpha catenin (CTNNA1), E-cadherin (CDH1), beta catenin (CTNNB1) {O-phospho-L-serine at 29, O-phospho-L-threonine at 102, O-phospho-L-threonine at 112}
  CK2 {active} = any of (alpha)2 (beta)2CK2, (alpha) (alpha prime) (beta)2 CK2, (alpha prime)2 (beta)2 CK2
PMID: 12432063

Step 37. Complex assembly
Inputs: E-cadherin/Ca2+/beta catenin/alpha catenin/p120 catenin {form 1}
Compartment: cell-cell junction

Step 38.
Negative regulators: CDC42/GTP/IQGAP1 [cell-cell junction]

Step 39.
Negative regulators: RAC1/GTP/IQGAP1 [cell-cell junction]

Step 40. Complex assembly
Inputs: E-cadherin/gamma catenin [basolateral plasma membrane] + alpha catenin (CTNNA1) [cytoplasm]
Outputs: E-cadherin/gamma catenin/alpha catenin [basolateral plasma membrane]
Where:
  E-cadherin/gamma catenin = complex of gamma catenin (JUP), E-cadherin (CDH1)
  E-cadherin/gamma catenin/alpha catenin = complex of gamma catenin (JUP), E-cadherin (CDH1), alpha catenin (CTNNA1)
PMID: 8207061, 2788574, 2349235
Followed by: step 42, step 41

Step 41. Complex assembly
Inputs: E-cadherin/gamma catenin/alpha catenin [basolateral plasma membrane] + alphaE/beta7 Integrin
Outputs: E-cadherin/gamma catenin/alpha catenin/alphaE/beta7 Integrin [basolateral plasma membrane]
Where:
  E-cadherin/gamma catenin/alpha catenin/alphaE/beta7 Integrin = complex of alphaE Integrin (ITGAE), beta7 Integrin (ITGB7), gamma catenin (JUP), E-cadherin (CDH1), alpha catenin (CTNNA1)
PMID: 7969453
Followed by: regulation of heterotypic cell-cell adhesion

Step 42. Complex assembly
Inputs: Ca2+ [extracellular region] + E-cadherin/gamma catenin/alpha catenin [basolateral plasma membrane] + p120 catenin (CTNND1) [cytoplasm]
Outputs: E-cadherin/Ca2+/gamma catenin/alpha catenin/p120 catenin [cell-cell junction]
Activated by: the process homophilic cell adhesion
Where:
  E-cadherin/Ca2+/gamma catenin/alpha catenin/p120 catenin = complex of p120 catenin (CTNND1), gamma catenin (JUP), E-cadherin (CDH1), Ca2+, alpha catenin (CTNNA1)
PMID: 2349235

Step 43.
Inputs: p120 catenin/RhoA/GDP + E-cadherin/beta catenin/alpha catenin {form 1} [cell-cell junction]
Outputs: E-cadherin/beta catenin/alpha catenin/p120 catenin [cell-cell junction] + RhoA/GDP {inactive}
Where:
  p120 catenin/RhoA/GDP = complex of p120 catenin (CTNND1), GDP, RHOA
  E-cadherin/beta catenin/alpha catenin/p120 catenin = complex of p120 catenin (CTNND1), beta catenin (CTNNB1), E-cadherin (CDH1), alpha catenin (CTNNA1)
  RhoA/GDP {inactive} = complex of GDP, RHOA
PMID: 10980705
Followed by: step 44

Step 44. Complex assembly
Inputs: Ca2+ [extracellular region] + 2 E-cadherin/beta catenin/alpha catenin/p120 catenin [cell-cell junction]
Outputs: E-cadherin(dimer)/Ca2+ [cell-cell junction]
Where:
  E-cadherin(dimer)/Ca2+ = complex of 2 p120 catenin (CTNND1), 2 beta catenin (CTNNB1), 2 E-cadherin (CDH1), Ca2+, 2 alpha catenin (CTNNA1)
PMID: 10202138, 12370292, 10201395

Participating genes (37): ABI1, AFDN, AKT1, AP1M1, ARF6, CA2, CCND1, CDC42, CDH1, CRK, CTNNA1, CTNNB1, CTNND1, CTTN, CYFIP2, DLG1, ENAH, IQGAP1, ITGAE, ITGB7, JUP, KLHL20, NCKAP1, NME1, PIK3CA, PIK3R1, PIP5K1C, RAC1, RAP1A, RAP1B, RAPGEF1, RHOA, SRC, TIAM1, TJP1, VAV2, WASF2

Pathway: E-cadherin signaling in the nascent adherens junction
NCI-Nature Pathway Interaction Database ecadherin_nascentaj_pathway

Outcomes:
- regulation of heterotypic cell-cell adhesion: activated by: E-cadherin/beta catenin/alpha catenin/alphaE/beta7 Integrin
- regulation of heterotypic cell-cell adhesion: activated by: E-cadherin/gamma catenin/alpha catenin/alphaE/beta7 Integrin
- adherens junction assembly: activated by: ZO-1 (TJP1)
- regulation of calcium-dependent cell-cell adhesion: activated by: E-cadherin/Ca2+/beta catenin/alpha catenin/p120 catenin {form 1}
- positive regulation of S phase of mitotic cell cycle: activated by: Cyclin D1 (CCND1)
- regulation of cell-cell adhesion: activated by: CDC42/GTP {active}
- actin cytoskeleton organization: activated by: KLEIP (KLHL20)
- regulation of actin nucleation: activated by: Arp2/3 complex {active}